Organism: Homo sapiens
Source: DisGeNet, disease

Members (2):
1. CP, SLC40A1

Category: Familial apoceruloplasmin deficiency